MNXR162478: Acyl Coenzyme A Oxidase

Reaction: (6Z,9Z,12Z)-octadecatrienoyl-CoA + O2 = H2O2 + (2E,6Z,9Z,12Z)-octadecatetraenoyl-CoA
Mass and charge balanced.
Compounds:
- (6Z,9Z,12Z)-octadecatrienoyl-CoA (MNXM1104071; chebi:57363), C39H60N7O17P3S, charge -4, SMILES CCCCC/C=C\C/C=C\C/C=C\CCCCC(=O)SCCNC(=O)CCNC(=O)[C@H](O)C(C)(C)COP(=O)([O-])OP(=O)([O-])OC[C@H]1O[C@@H](N2C=NC3=C2N=CN=C3N)[C@H](O)[C@@H]1OP(=O)([O-])[O-]
- O2 (MNXM735438; chebi:15379), O2, charge 0, SMILES O=O
- H2O2 (MNXM732620; chebi:16240), H2O2, charge 0, SMILES [H]OO[H]
- (2E,6Z,9Z,12Z)-octadecatetraenoyl-CoA (MNXM744418; chebi:233778), C39H58N7O17P3S, charge -4, SMILES CCCCC/C=C\C/C=C\C/C=C\CC/C=C/C(=O)SCCNC(=O)CCNC(=O)[C@H](O)C(C)(C)COP(=O)([O-])OP(=O)([O-])OC[C@H]1O[C@@H](N2C=NC3=C2N=CN=C3N)[C@H](O)[C@@H]1OP(=O)([O-])[O-]

The same reaction in each source database:
- BiGG RE2997X (Acyl Coenzyme A Oxidase): Hydrogen peroxide + 2E,6Z,9Z,12Z-Octadecatetraenoyl Coenzyme A = O2 O2 + Gamma-linolenoyl-CoA
